The proposed hypothesis for DOX-injured cardiomyocyte apoptosis via damage to CHIP, destabilizing HSF1 and inducing the IGF-IIR apoptosis signaling pathway
Doxorubicin attenuates CHIP-guarded HSF1 nuclear translocation and protein stability to trigger IGF-IIR-dependent cardiomyocyte death. Chih-Yang Huang, et al. Cell Death Dis. 2016 Nov;7(11):e2455. PMC5260882, F8

The proposed hypothesis for DOX-injured cardiomyocyte apoptosis via damage to CHIP, destabilizing HSF1 and inducing the IGF-IIR apoptosis signaling pathway. Under physiological conditions, the cytosolic CHIP is directly bound to HSF1 through its TPR domain, which stabilizes HSF1 binding to the heat shock element (HSE) on the IGF-IIR gene to inhibit its expression. Therefore, CHIP chaperones HSF1 at its TPR domain to protect cardiomyocyte apoptosis via suppressing the IGF-IIR apoptotic signaling pathway. However, DOX challenge damages the CHIP–HSF1 interaction, which in turn influences HSF1 stability and results in HSF1 degradation. Once HSF1 degrades, IGF-IIR is highly expressed and translocates into the membrane to induce caspase-3 activation, and eventually cardiomyocyte apoptosis. Moreover, supplementation with HSF1A, an HSF1 activator, alleviates DOX-induced cardiomyocyte apoptosis via suppression of the IGF-IIR apoptotic signaling pathway

Possible Homo sapiens genes, matched automatically to the figure's text: IGF2R, HSF1, TPR, FUT3, NR5A1, STUB1, IGF1R, HSD17B6
